1-hydroxyalantolactone
Mus musculus, Comparative Toxicogenomics Database, MeSH C000599362

Interactions in context:
- 1-hydroxyalantolactone inhibits the reaction [[TNF protein co-treated with Galactosamine] results in increased expression of CCL2 mRNA] (PMID 25200604)
- 1-hydroxyalantolactone inhibits the reaction [TNF protein results in increased expression of CCL2 mRNA] (PMID 25200604)
- 1-hydroxyalantolactone inhibits the reaction [[TNF protein co-treated with Galactosamine] results in increased expression of ICAM1 mRNA] (PMID 25200604)
- 1-hydroxyalantolactone inhibits the reaction [TNF protein results in increased expression of ICAM1 mRNA] (PMID 25200604)
- 1-hydroxyalantolactone inhibits the reaction [Dinitrochlorobenzene results in increased expression of IL1B mRNA] (PMID 26017682)
- 1-hydroxyalantolactone inhibits the reaction [Dinitrochlorobenzene results in increased expression of IL4 mRNA] (PMID 26017682)
- 1-hydroxyalantolactone inhibits the reaction [Dinitrochlorobenzene results in increased secretion of IL4 protein] (PMID 26017682)
- 1-hydroxyalantolactone inhibits the reaction [Dinitrochlorobenzene results in increased expression of IL6 mRNA] (PMID 26017682)
- 1-hydroxyalantolactone inhibits the reaction [Dinitrochlorobenzene results in increased secretion of IL6 protein] (PMID 26017682)
- 1-hydroxyalantolactone inhibits the reaction [Dinitrochlorobenzene results in increased expression of TNF mRNA] (PMID 26017682)
- 1-hydroxyalantolactone inhibits the reaction [[TNF protein co-treated with Galactosamine] results in increased expression of VCAM1 mRNA] (PMID 25200604)
- 1-hydroxyalantolactone inhibits the reaction [TNF protein results in increased expression of VCAM1 mRNA] (PMID 25200604)

Effects on cell and tissue processes:
- 1-hydroxyalantolactone inhibits the reaction [Dinitrochlorobenzene results in increased leukocyte migration involved in inflammatory response], in Skin (PMID 26017682)
- 1-hydroxyalantolactone inhibits the reaction [Dinitrochlorobenzene results in increased positive regulation of cytokine production involved in inflammatory response], in Skin (PMID 26017682)
- 1-hydroxyalantolactone inhibits the reaction [[TNF protein co-treated with Galactosamine] results in increased positive regulation of cytokine production involved in inflammatory response], in Liver (PMID 25200604)
